MNXR131944: reaction in the MetaNetX namespace

Reaction: Cs(+) [side 1] = Cs(+) [side 2]
Mass and charge balanced. Transport between compartments.

The same reaction in each source database:
- Rhea 78555: Cs(+)(in) = Cs(+)(out)
- SABIO-RK 13322: Cs+ [inside] <=> Cs+ [outside]
